Pathway figure: Carotenoids from Marine Microalgae as Antimelanoma Agents
Paper: Carotenoids from Marine Microalgae as Antimelanoma Agents. Christiane Adrielly Alves Ferraz, et al. Mar Drugs. 2022 Oct;20(10):618. PMC9604797, F3
Automatic matches of the figure's words to Homo sapiens gene names (unchecked): PTEN, CDK6, CDK4, CCND1, GSK3B, CDH1, CTNNB1
Automatic matches of the figure's words to Mus musculus gene names (unchecked): Pten, di, Cdk6, Cdk4, Myc, Ccnd1, Gsk3b, Cdh1, Ctnnb1

Caption: PI3K/AKT signaling pathway and its effects on β-catenin release and, consequently, cell proliferation. In melanoma cells, the main regulatory factor of this pathway (PTEN) can be mutated, promoting excessive cell proliferation.
